3-O-alpha-D-glucosyl-L-rhamnose phosphorylase
KEGG ortholog K18784
EC: 2.4.1.282

Functional classification:
- KEGG Orthology (KO) > Not Included in Pathway or Brite > Unclassified: metabolism > Enzymes with EC numbers
- Enzymes > 2. Transferases > 2.4  Glycosyltransferases > 2.4.1  Hexosyltransferases > 2.4.1.282  3-O-alpha-D-glucosyl-L-rhamnose phosphorylase

Cross-references:
- CAZy: GH65

References:
- Nihira T et al. 3-O-alpha-D-glucopyranosyl-L-rhamnose phosphorylase from Clostridium phytofermentans. Carbohydr Res 350:94-7 (2012) doi:10.1016/j.carres.2011.12.019
